USP44-mediated STING deubiquitination leading to antiviral innate immune response (Human)
GO-CAM causal activity model. Organism: Homo sapiens.

Activities in causal order:
1. deubiquitinase activity, enabled by USP44 [direct assay: PMID 31968013]
   input: STING1 [PMID 31968013]
   occurs in: cytoplasm [PMID 31968013]
   part of: antiviral innate immune response [PMID 31968013]
   directly positively regulates (+) step 2 (STING1 signaling adaptor activity) [direct assay: PMID 31968013]
2. signaling adaptor activity, enabled by STING1 [direct assay: PMID 23747010]
   input: TBK1 [PMID 22394562]; IRF3 [PMID 22394562]
   occurs in: endoplasmic reticulum membrane [PMID 19433799]
   part of: antiviral innate immune response [PMID 21074459]
   directly positively regulates (+) step 3 (TBK1 protein serine/threonine kinase activity) [direct assay: PMID 23747010]
3. protein serine/threonine kinase activity, enabled by TBK1 [direct assay: PMID 22394562]
   input: IRF3 [PMID 22394562]
   occurs in: cytoplasm [PMID 21813773]
   part of: antiviral innate immune response [PMID 22394562]

Gene products: IRF3, STING1, TBK1, USP44